A human gene variant entry

## Variations
mutations; OmimVar: 123980

## Networks
Thermogenesis (nt06529)

## Diseases
Mitochondrial complex III deficiency (H02086)

The variant described above: CYC1 mutation
KEGG variant 1537v1, Homo sapiens
Type: Loss of function
Gene: CYC1  cytochrome c1, heme protein, mitochondrial precursor

## References
Gaignard P et al. Mutations in CYC1, encoding cytochrome c1 subunit of respiratory chain complex III, cause insulin-responsive hyperglycemia. Am J Hum Genet 93:384-9 (2013) doi:10.1016/j.ajhg.2013.06.015
